MNXR172620: reaction in the MetaNetX namespace

Reaction: Hexanoyl-diglucosylglycerate + CoA = hexanoyl-CoA + Glucosylglycerate
Not balanced or not checked.
Compounds:
- Hexanoyl-diglucosylglycerate (MNXM1100055; sabiorkM:30690)
- CoA (MNXM727276; chebi:57287), C21H32N7O16P3S, charge -4, SMILES CC(C)(COP(=O)([O-])OP(=O)([O-])OC[C@H]1O[C@@H](N2C=NC3=C2N=CN=C3N)[C@H](O)[C@@H]1OP(=O)([O-])[O-])[C@@H](O)C(=O)NCCC(=O)NCCS
- hexanoyl-CoA (MNXM1103616; chebi:62620), C27H42N7O17P3S, charge -4, SMILES CCCCCC(=O)SCCNC(=O)CCNC(=O)[C@H](O)C(C)(C)COP(=O)([O-])OP(=O)([O-])OC[C@H]1O[C@@H](N2C=NC3=C2N=CN=C3N)[C@H](O)[C@@H]1OP(=O)([O-])[O-]
- Glucosylglycerate (MNXM819734; sabiorkM:30689), C9H16O9, charge 0, SMILES O=C(OC1O[C@H](CO)[C@@H](O)[C@H](O)[C@H]1O)C(O)CO
EC numbers: 2.3.1

The same reaction in each source database:
- SABIO-RK 14796: Hexanoyl-CoA + Glucosylglycerate = Coenzyme A + Hexanoyl-diglucosylglycerate
